Pathway figure: Redox-Mediated and Ionizing-Radiation-Induced Inflammatory Mediators in Prostate Cancer Development and Treatment
Paper: Redox-Mediated and Ionizing-Radiation-Induced Inflammatory Mediators in Prostate Cancer Development and Treatment. Lu Miao, et al. Antioxid Redox Signal. 2014 Mar 20;20(9):1481-1500. PMC3936609, F6
Candidate Homo sapiens genes, from OCR of the figure and alias matching: BID, BAX, ELK1

Caption: TNFα-regulated major cellular signaling pathways. Binding of TNFα to TNFR1/2 leads to the rapid phosphorylation of the NF-κB, ERK, p38, and JNK pathways, and activates a group of transcription factors, such as NF-κB, Elk1, and AP-1, in the nucleus. In addition to these pro-survival pathways, TNF-α can induce apoptosis through receptor-mediated caspase activation, and caspase-dependent and -independent components of the mitochondrial cell death pathway. A balance between these intracellular signaling pathways determines whether cells will die or survive after exposure to TNF-α. TNFα-mediated ROS generation is mainly derived from mitochondria and membrane-associated NADPH oxidase, which contributes to signaling pathways. JNK, c-Jun N-terminal Kinase.
